MNXR159806: 3.6.5.1-RXN

Reaction: PMF (MNXM01) [side 1] + GDP (MNXM1103285) [side 1] + H(+) (MNXM1) [side 1] + phosphate (MNXM9) [side 1] = PMF (MNXM01) [side 2] + GTP (MNXM1103553) [side 1] + H2O (WATER) [side 1]
Mass and charge balanced. Transport between compartments.
EC numbers: 3.6.5.1 (heterotrimeric G-protein GTPase)

The same reaction in each source database:
- BiGG NTP3e_1 (3.6.5.1-RXN): GDP C10H12N5O11P2 [cytosol] + H+ [cytosol] + Phosphate [cytosol] = GTP C10H12N5O14P3 [cytosol] + H2O H2O [cytosol] + H+ [periplasm]
